Organism: Homo sapiens
Source: UbiBrowser, known E3 ligase substrates

Substrates (2):
- RAD51 (RAD51 recombinase): PMID 33842359
- TP53 (tumor protein p53)

E3 family: RING
E3 ubiquitin ligase: RFWD3 (ring finger and WD repeat domain 3)
